STAT5B
Type: protein
Organism: Homo sapiens
Identifier: P51692
Protein name: Signal transducer and activator of transcription 5B

Curated causal relations that act on it:
NCOA1 (Nuclear receptor coactivator 1) up-regulates STAT5B by binding.
  Evidence (PMID 12954634; Homo sapiens, breast): Ncoa-1/src-1 is an essential coactivator of stat5 that binds to the fdl motif in the alpha-helical region of the stat5 transactivation domain.

EGFR (Epidermal growth factor receptor) up-regulates STAT5B by phosphorylation at Tyr743 (PQAHYNMyPQNPDSV), Tyr740 (AVCPQAHyNMYPQNP), Tyr725 (AGGGSATyMDQAPSP).
  Evidence (PMID 11751923; Homo sapiens, HEK-293 cell, breast cancer cell): Novel activation of stat5b in response to epidermal growth factor. novel activation of stat5b in response to epidermal growth factor.

EGFR (Epidermal growth factor receptor) up-regulates the activity of STAT5B by phosphorylation at Tyr699 (TAKAVDGyVKPQIKQ).
  Evidence (PMID 11751923; Homo sapiens, HEK-293 cell, breast cancer cell line): We have shown that EGF activates STAT5b not only in a HEK293 cell model in which the EGFR is stably overexpressed but also in the MDA-MB468 breast cancer cell line. Furthermore, EGF (but not GH) is able to activate tyrosine phosphorylation of a Tyr-699 mutant of STAT5b.   Fig. 2 A (bottom panels) demonstrates that EGF-induced phosphorylation of tyrosine 699 (the well-described site of STAT5b phosphorylation) is detected only in the EGFR-overexpressing MDA-MB468 cells and not the MCF-7 cells.

EPHA4 (Ephrin type-A receptor 4) up-regulates the activity of STAT5B by phosphorylation.
  Evidence (PMID 28686668; Homo sapiens): We have shown here that EphA4 can phosphorylate STAT5B, but it is not yet clear whether the nuclear translocation of phosphorylated STAT5B is enhanced by EphA4.

JAK2 (Tyrosine-protein kinase JAK2) up-regulates STAT5B by phosphorylation.
  Evidence (PMID 9575217; Homo sapiens): Jak2 kinase induces tyrosine phosphorylation, dimerization, nuclear translocation, and dna binding of a concomitantly expressed stat5 protein

LCK (Tyrosine-protein kinase Lck) up-regulates the activity of STAT5B by phosphorylation.
  Evidence (PMID 16446405; Homo sapiens): A constitutively active Lck kinase promotes cell proliferation and resistance to apoptosis through signal transducer and activator of transcription 5b activation. Expression of the active Lck kinase induces both tyrosine phosphorylation and DNA binding activity of signal transducer and activator of transcription 5b (STAT5b), a STAT family member activated in a variety of tumor cells.

PTK6 (Protein-tyrosine kinase 6) up-regulates STAT5B by phosphorylation at Tyr699 (TAKAVDGyVKPQIKQ).
  Evidence (PMID 17997837; Homo sapiens, breast cancer cell): Phosphospecific antibodies, mutational analysis, and in vitro kinase assays demonstrated that brk specifically mediated stat5b phosphorylation at the activating tyrosine, y699.

SRC (Proto-oncogene tyrosine-protein kinase Src) up-regulates STAT5B by phosphorylation at Tyr679 (DRPKDEVySKYYTPV).
  Evidence (PMID 12621061; Homo sapiens): Stat5 is activated by a broad spectrum of cytokines, as well as non-receptor tyrosine kinases, such as src. these conformational differences may in part be due to differential effects of prl and src on stat5b tyrosine phosphorylation, since src induced several additional sites of tyrosine phosphorylation of stat5b at residues other than tyr-699, including tyr-724 and tyr-679.

PTPN1 (Tyrosine-protein phosphatase non-receptor type 1) down-regulates the activity of STAT5B by dephosphorylation at Tyr699 (TAKAVDGyVKPQIKQ).
  Evidence (PMID 10993888; Chlorocebus aethiops, COS cell): A Cytosolic Protein-tyrosine Phosphatase PTP1B Specifically Dephosphorylates and Deactivates Prolactin-activated STAT5a and STAT5b

PTPN1 (Tyrosine-protein phosphatase non-receptor type 1) down-regulates STAT5B by dephosphorylation at Tyr699 (TAKAVDGyVKPQIKQ).
  Evidence (PMID 10993888; Homo sapiens, breast): A cytosolic protein-tyrosine phosphatase ptp1b specifically dephosphorylates and deactivates prolactin-activated stat5a and stat5b.

PTPN2 (Tyrosine-protein phosphatase non-receptor type 2) down-regulates the activity of STAT5B by dephosphorylation.
  Evidence (PMID 12359225; Homo sapiens): In the previous study, we demonstrated that the nuclear isoform of T-cell protein-tyrosine phosphatase (TC-PTP) dephosphorylated and deactivated signal transducer and activator of transcription 5a (STAT5a) and STAT5b, thereby negatively regulating prolactin (PRL)-mediated signaling pathway.